Complex: CEP152-PLK4 complex
Organism: Homo sapiens
Complex Portal accession: CPX-1299

A protein complex essential for centriole biogenesis; temporarily part of the procentriole to which it recruits further proteins involved in procentriole formation. Snatches PLK4 away from CEP192-PLK4 complex (CPX-1161). Impairment of centriole duplication eventually leads to impaired spindle formation and mitosis which is linked to tumorigenesis.

Properties: PLK4 interacts with CEP152 through the CPB domain (also called cryptic polo box). Complex forms a loose 60mer around the outside of the growing procentriole, connecting to ring of CEP192 (Q8TEP8) laid down by CEP192-PLK4 complex (CPX-1161).

Gene Ontology: procentriole replication complex (GO:0120099); centriole replication (GO:0007099); procentriole (GO:0120098)

Components:
1. PLK4 (Serine/threonine-protein kinase PLK4, UniProt O00444)
2. CEP152 (Centrosomal protein of 152 kDa, UniProt O94986)

Evidence: physical interaction evidence used in manual assertion (ECO:0000353); wwpdb:4N7V